Organism: Homo sapiens

Regulation collected from pathway and interaction resources:
- F11 (Coagulation factor XI) activates [this complex] [SIGNOR; PMID 25297919]
- F12 (Coagulation factor XII) activates [this complex] [SIGNOR; PMID 25297919]
- F2 (Prothrombin) activates [this complex] [SIGNOR; PMID 25297919]
- KNG1 (Kininogen-1) activates [this complex] [SIGNOR; PMID 25297919]
- SELP (P-selectin) activates [this complex] [SIGNOR; PMID 25297919]
- VWF (von Willebrand factor) activates [this complex] [CellChatDB, SIGNOR; PMID 25297919]

Intercellular roles and location: adhesion, cell adhesion, intracellular, matrix adhesion, plasma membrane, plasma membrane transmembrane, receptor, transmembrane

Target: GP1BA+GP1BB+GP5+GP9
Identifier: complex of P07359_P13224_P14770_P40197